Organism: Homo sapiens

Regulation collected from pathway and interaction resources:
1. HIF1A (Hypoxia-inducible factor 1-alpha) regulates transcription of [this gene product] [HTRIdb; PMID 19828020]

Intercellular roles and location: intracellular, transmembrane

Target: COQ7
Identifier: Q99807
Protein name: NADPH-dependent 3-demethoxyubiquinone 3-hydroxylase, mitochondrial